MNXR163365: Acyl-CoA Oxidase

Reaction: decanoyl-CoA + ubiquinone-10 = (2E)-decenoyl-CoA + ubiquinol-10
Mass and charge balanced.
Compounds:
- decanoyl-CoA (MNXM1092836; chebi:61430), C31H50N7O17P3S, charge -4, SMILES CCCCCCCCCC(=O)SCCNC(=O)CCNC(=O)[C@H](O)C(C)(C)COP(=O)([O-])OP(=O)([O-])OC[C@H]1O[C@@H](N2C=NC3=C2N=CN=C3N)[C@H](O)[C@@H]1OP(=O)([O-])[O-]
- ubiquinone-10 (MNXM1364539; chebi:46245), C59H90O4, charge 0, SMILES COC1=C(OC)C(=O)C(C/C=C(\C)CC/C=C(\C)CC/C=C(\C)CC/C=C(\C)CC/C=C(\C)CC/C=C(\C)CC/C=C(\C)CC/C=C(\C)CC/C=C(\C)CCC=C(C)C)=C(C)C1=O
- (2E)-decenoyl-CoA (MNXM1104631; chebi:61406), C31H48N7O17P3S, charge -4, SMILES CCCCCCC/C=C/C(=O)SCCNC(=O)CCNC(=O)[C@H](O)C(C)(C)COP(=O)([O-])OP(=O)([O-])OC[C@H]1O[C@@H](N2C=NC3=C2N=CN=C3N)[C@H](O)[C@@H]1OP(=O)([O-])[O-]
- ubiquinol-10 (MNXM1108515; chebi:64183), C59H92O4, charge 0, SMILES COC1=C(O)C(C)=C(C/C=C(\C)CC/C=C(\C)CC/C=C(\C)CC/C=C(\C)CC/C=C(\C)CC/C=C(\C)CC/C=C(\C)CC/C=C(\C)CC/C=C(\C)CCC=C(C)C)C(O)=C1OC

The same reaction in each source database:
- BiGG r1451 (Acyl-CoA Oxidase): Ubiquinol-10 + Trans-Dec-2-enoyl-CoA = Ubiquinone-10 + Decanoyl-CoA (n-C10:0CoA)
- VMH r1451: ubiquinone-10 + Decanoyl-CoA (n-C10:0CoA) => Ubiquinol-10 + trans-Dec-2-enoyl-CoA
